polyestradiol phosphate
Homo sapiens, Comparative Toxicogenomics Database, MeSH C008958

Polyestradiol phosphate results in increased expression of protein:
- CRP (PMID 15855670)
